MNXR106402: (6S)-6beta-hydroxy-1,4,5,6-tetrahydronicotinamide-adenine dinucleotide hydro-lyase (ATP-hydrolysing, NADH-forming)

Reaction: NADH + H(+) + ADP + phosphate = (6S)-NADHX + ATP
Mass and charge balanced.
Compounds:
- NADH (MNXM10; chebi:57945), C21H27N7O14P2, charge -2, SMILES NC(=O)C1=CN([C@@H]2O[C@H](COP(=O)([O-])OP(=O)([O-])OC[C@H]3O[C@@H](N4C=NC5=C4N=CN=C5N)[C@H](O)[C@@H]3O)[C@@H](O)[C@H]2O)C=CC1
- H(+) (MNXM1; mnx:PROTON), H, charge 1, SMILES [H+]
- ADP (MNXM40333; chebi:456216), C10H12N5O10P2, charge -3, SMILES NC1=NC=NC2=C1N=CN2[C@@H]1O[C@H](COP(=O)([O-])OP(=O)([O-])[O-])[C@@H](O)[C@H]1O
- phosphate (MNXM9; chebi:43474), HO4P, charge -2, SMILES [H]OP(=O)([O-])[O-]
- (6S)-NADHX (MNXM1964; chebi:64074), C21H29N7O15P2, charge -2, SMILES NC(=O)C1=CN([C@@H]2O[C@H](COP(=O)([O-])OP(=O)([O-])OC[C@H]3O[C@@H](N4C=NC5=C4N=CN=C5N)[C@H](O)[C@@H]3O)[C@@H](O)[C@H]2O)[C@@H](O)CC1
- ATP (MNXM3; chebi:30616), C10H12N5O13P3, charge -4, SMILES NC1=NC=NC2=C1N=CN2[C@@H]1O[C@H](COP(=O)([O-])OP(=O)([O-])OP(=O)([O-])[O-])[C@@H](O)[C@H]1O
EC numbers: 4.2.1.93 (ATP-dependent NAD(P)H-hydrate dehydratase)

The same reaction in each source database:
- KEGG R00129 ((6S)-6beta-hydroxy-1,4,5,6-tetrahydronicotinamide-adenine dinucleotide hydro-lyase (ATP-hydrolysing, NADH-forming)): ATP + (6S)-6beta-Hydroxy-1,4,5,6-tetrahydronicotinamide-adenine dinucleotide <=> ADP + Orthophosphate + NADH
- MetaCyc 4.2.1.93-RXN ((6S)-6beta-hydroxy-1,4,5,6-tetrahydronicotinamide-adenine-dinucleotide hydro-lyase (ATP-hydrolysing; NADH-forming)): ATP + (S)-NADHX => H+ + phosphate + NADH + ADP
- Rhea 19017: (6S)-NADHX + ATP = ADP + phosphate + NADH + H(+)
- ModelSEED rxn00099 ((6S)-6-Hydroxy-1,4,5,6-tetrahydronicotinamide-adenine-dinucleotide hydro-lyase (ATP-hydrolysing); (6S)-6-beta-hydroxy-1,4,5,6-tetrahydronicotinamide-adenine-dinucleotide hydro-lyase (ATP-hydrolysing; (6S)-6beta-hydroxy-1,4,5,6-tetrahydronicotinamide-adenine dinucleotide hydro-lyase (ATP-hydrolysing, NADH-forming); (6S)-6beta-hydroxy-1,4,5,6-tetrahydronicotinamide-adenine-dinucleotide hydro-lyase (ATP-hydrolysing, NADH-forming); (6S)-beta-6-Hydroxy-1,4,5,6-tetrahydronicotinamide-adenine-; (6S)-beta-6-hydroxy-1,4,5,6-tetrahydronicotinamide-adenine-dinucleotide hydro-lyase(ATP-hydrolysing); ATP-dependent H4NAD(P)+OH dehydratase; ATP-dependent NAD(P)H-hydrate dehydratase; NADH-forming); R00129; dinucleotide hydro-lyase (ATP-hydrolysing); reduced nicotinamide adenine dinucleotide hydrate dehydratase): ATP + (6S)-6-beta-Hydroxy-1,4,5,6-tetrahydronicotinamide-adenine dinucleotide = NADH + ADP + Phosphate + H+
